Curated chemical-gene interactions, Comparative Toxicogenomics Database
Organism: Mus musculus

The compound results in increased expression of protein:
- Sod2 (PMID 21195081)

The compound results in increased expression of mRNA:
- Tgfb1 (PMID 11163763)

Interactions in context:
- the compound inhibits the reaction [SOD2 gene mutant form results in decreased expression of CAT mRNA] (PMID 21195081)
- the compound inhibits the reaction [SOD2 gene mutant form results in decreased expression of CAT protein] (PMID 21195081)
- the compound inhibits the reaction [SOD2 gene mutant form results in increased expression of CDKN1B protein] (PMID 21195081)
- the compound inhibits the reaction [SOD2 gene mutant form results in increased expression of CDKN2A protein] (PMID 21195081)
- the compound inhibits the reaction [SOD2 gene mutant form results in decreased expression of FOXO3 protein] (PMID 21195081)
- the compound inhibits the reaction [SOD2 gene mutant form results in decreased expression of IGF1 protein] (PMID 21195081)
- the compound inhibits the reaction [SOD2 gene mutant form results in decreased expression of NOS3 protein] (PMID 21195081)
- the compound inhibits the reaction [SOD2 gene mutant form results in increased expression of SIRT1 protein] (PMID 21195081)
- the compound inhibits the reaction [SOD2 gene mutant form results in decreased expression of TERF2 protein] (PMID 21195081)
- the compound inhibits the reaction [SOD2 gene mutant form results in decreased expression of TERT protein] (PMID 21195081)
- the compound inhibits the reaction [SOD2 gene mutant form results in increased expression of TRP53 protein] (PMID 21195081)

Compound: N,N'-bis(salicylideneamino)ethane-manganese(II) (MeSH C090577)
